Regulon: yiaJ regulon
Species: Escherichia coli K-12 MG1655
Database: CoryneRegNet 7
Regulator gene: b3574, DNA-binding transcriptional repressor PlaR

Repressed targets (10):
- yiaJ (b3574), DNA-binding transcriptional repressor PlaR: site ATTTGAAATCAAGTTTCGCAT, experimental (RegulonDB)
Operon starting at b3575
  - sgbH (b3581), 3-keto-L-gulonate-6-phosphate decarboxylase SgbH: experimental (RegulonDB)
  - lyxK (b3580), L-xylulose kinase: experimental (RegulonDB)
  - yiaL (b3576), DUF386 domain-containing protein YiaL: experimental (RegulonDB)
  - yiaO (b3579), 2,3-diketo-L-gulonate:Na(+) symporter - periplasmic binding protein: experimental (RegulonDB)
  - yiaM (b3577), 2,3-diketo-L-gulonate:Na(+) symporter - membrane subunit: experimental (RegulonDB)
  - sgbE (b3583), L-ribulose-5-phosphate 4-epimerase SgbE: experimental (RegulonDB)
  - yiaN (b3578), 2,3-diketo-L-gulonate:Na(+) symporter - membrane subunit: experimental (RegulonDB)
  - sgbU (b3582), putative L-xylulose 5-phosphate 3-epimerase: experimental (RegulonDB)
  - yiaK (b3575), 2,3-diketo-L-gulonate reductase: site ATGCGAAACTTGATTTCAAAT, experimental (RegulonDB)
